Text mining of the figure suggests these Homo sapiens genes: APP, DAPK1, PIN1, NDRG2

Caption: The molecular mechanism of DAPK1 in AD. The activation of DAPK1 triggers the phosphorylation of APP at Thr668, shifting APP processing toward the amyloidogenic pathway and Aβ production. Moreover, DAPK1 considerably inactivates Pin1 activity through its phosphorylation at Ser71. The inactivation of Pin1 increases cis p-tau and induces the hyperphosphorylation of tau. Furthermore, DAPK1 regulates NDRG2 phosphorylation at Ser350, which may lead to AD through significant cell death.
Paper: Death-Associated Protein Kinase 1 Phosphorylation in Neuronal Cell Death and Neurodegenerative Disease. Nami Kim, et al. Int J Mol Sci. 2019 Jul;20(13):3131. PMC6651373, F3
Pathway figure: The molecular mechanism of DAPK1 in AD
